MNXR162558: R hydroxy phenyl acyl CoA thioesterase C101

Reaction: 3 Hydroxy 4Z decenoyl CoA + H2O = 3 Hydroxy 4Z decenic acid + CoA
Not balanced or not checked.
Compounds:
- 3 Hydroxy 4Z decenoyl CoA (MNXM1092429; biggM:R3hdec4coa)
- H2O (WATER; mnx:WATER), H2O, charge 0, SMILES [H]O[H]
- 3 Hydroxy 4Z decenic acid (MNXM1092430; biggM:R3hdec4e)
- CoA (MNXM727276; chebi:57287), C21H32N7O16P3S, charge -4, SMILES CC(C)(COP(=O)([O-])OP(=O)([O-])OC[C@H]1O[C@@H](N2C=NC3=C2N=CN=C3N)[C@H](O)[C@@H]1OP(=O)([O-])[O-])[C@@H](O)C(=O)NCCC(=O)NCCS

The same reaction in each source database:
- BiGG RHACOAEP101 (R hydroxy phenyl acyl CoA thioesterase C101): Coenzyme A + H+ + 3 Hydroxy 4Z decenic acid = H2O H2O + 3 Hydroxy 4Z decenoyl CoA
